LINC01630 (Homo sapiens): relations recorded in Comparative Toxicogenomics Database

LINC01630 is affected by benzo[a]pyrene [PMID 32234424]; bisphenol A [PMID 31601247]; fulvestrant [PMID 31601247].